NUP50 (Homo sapiens): relations recorded in Comparative Toxicogenomics Database
Gene-to-gene relations here were derived automatically, often by joining two papers through a shared chemical. They need not mean that one gene acts on the other.

NUP50 has its expression controlled by INS [PMID 28628672].
NUP50 has its state changed by OGA.
NUP50 is affected by 2,3,7,8-tetrachlorodibenzodioxine [PMID 21570461, 22574217]; 3-isobutyl-1-methyl-7H-xanthine [PMID 28628672]; FR900359 [PMID 37730182]; N,N,N',N'-tetrakis(2-pyridylmethyl)ethylenediamine [PMID 12756304]; acrolein [PMID 32699268]; aflatoxin B1 [PMID 27153756]; alpha-pinene [PMID 32699268]; antimycin A [PMID 33512557]; benzatropine [PMID 34122009]; benzo[a]pyrene [PMID 33278487]; bisphenol A [PMID 29275510, 37567409]; bisphenol F [PMID 28628672]; caffeine [PMID 35688186]; cannabidiol [PMID 34122009]; clozapine [PMID 34122009]; cobalt dichloride [PMID 19376846, 24386269]; copper(II) sulfate [PMID 19549813]; coumarin [PMID 35688186]; coumestrol [PMID 19167446]; cyclosporin A [PMID 25562108]; cylindrospermopsin [PMID 24921660]; dexamethasone [PMID 28628672]; doxorubicin [PMID 29803840]; enzyme inhibitor [PMID 23301498]; hexadecanoic acid [PMID 28073184].
NUP50 is affected by hydrogen peroxide [PMID 18951874]; indometacin [PMID 28628672]; ivermectin [PMID 32959892]; methotrexate [PMID 24449571]; nickel atom [PMID 25583101]; ozone [PMID 32699268]; paracetamol [PMID 21420995]; piroxicam [PMID 21858171]; quercetin [PMID 35688186]; tebufenpyrad [PMID 33512557]; theophylline [PMID 18951874]; trichostatin A [PMID 28542535]; valproic acid [PMID 17292431, 25979313, 29154799]; volatile organic compound [PMID 32699268].